A lipid-related gene of Rattus norvegicus (LIPID MAPS Proteome Database).

EC Number: 4.1.1.33
Summary: enzyme that catalyzes the conversion of mevalonate pyrophosphate into isopentenyl pyrophosphate; involved in cholesterol biosynthesis [RGD, Feb 2006]
Catalytic Activity: ATP + (R)-5-diphosphomevalonate = ADP + phosphate + isopentenyl diphosphate + CO(2).
Function: Performs the first committed step in the biosynthesis of isoprenes.
Pathway: Steroid biosynthesis; cholesterol biosynthesis.
Similarity: Belongs to the diphosphomevalonate decarboxylase family
Subunit: Homodimer
KEGG pathways: C5 isoprenoid biosynthesis, mevalonate pathway; Metabolic pathways; Terpenoid backbone biosynthesis
Reactome pathways: Activation of gene expression by SREBF (SREBP); Asparagine N-linked glycosylation; Biosynthesis of the N-glycan precursor (dolichol lipid-linked oligosaccharide, LLO) and transfer to a nascent protein; Cholesterol biosynthesis; Metabolism; Metabolism of lipids and lipoproteins; Metabolism of proteins; Post-translational protein modification; Regulation of cholesterol biosynthesis by SREBP (SREBF); Synthesis of Dolichyl-phosphate; Synthesis of substrates in N-glycan biosythesis
GO function: ATP binding (IEA); diphosphomevalonate decarboxylase activity (IDA)
GO process: cholesterol biosynthetic process (NAS); isopentenyl diphosphate biosynthetic process, mevalonate pathway (IDA); response to drug (IEP)
GO component: cytosol (IDA); peroxisomal matrix (IDA); peroxisome (IDA)
Domains: Diphosphomevalonate decarboxylase; Diphosphomevalonate/phosphomevalonate decarboxylase; GHMP kinase N-terminal domain; GHMP kinase, C-terminal domain; Ribosomal protein S5 domain 2-type fold; Ribosomal protein S5 domain 2-type fold, subgroup

The entry described above is Mvd, mevalonate (diphospho) decarboxylase (Rattus norvegicus).